Methionine metabolic pathway
Homocysteine Metabolism in ZDF (Type 2) Diabetic Rats. Enoka P. Wijekoon, et al. Diabetes. ;54(11):3245-3251. PMC2435380, F1

Automatic matches of the figure's words to Homo sapiens gene names (unchecked): GNMT, BHMT, HLA-DRB1, MTHFR, CBS
